# FHL2-p53-HIPK2 complex

Organism: Homo sapiens

## Subunits
Four and a half LIM domains protein 2 (FHL2, UniProt Q14192). May function as a molecular transmitter linking various signaling pathways to transcriptional regulation. Negatively regulates the transcriptional repressor E4F1 and may function in cell growth. Inhibits the transcriptional activity of FOXO1 and its apoptotic function by enhancing the interaction of FOXO1 with SIRT1 and FOXO1 deacetylation.
Homeodomain-interacting protein kinase 2 (HIPK2, UniProt Q9H2X6), EC 2.7.11.1. Protein kinase acting as a corepressor of several transcription factors, including SMAD1 and POU4F1/Brn3a and probably NK homeodomain transcription factors. Inhibits cell growth and promotes apoptosis. Involved in transcriptional activation of TP53 and TP73. Phosphorylation of TP53 may be mediated by a TP53-HIPK2-AXIN1 complex. In response to TGFB, cooperates with DAXX to activate JNK. Phosphorylates the antiapoptotic factor CTBP1 and promotes its proteasomal degradation. In the Wnt/beta-catenin signaling pathway acts as an intermediate kinase between TAK1 and NLK to promote the proteasomal degradation of MYB. Phosphorylates CBX4 upon DNA damage and promotes its E3 SUMO-protein ligase activity. PML, HIPK2 and FBXO3 may act synergically to activate p53/TP53-dependent transactivation
Cellular tumor antigen p53 (TP53, UniProt P04637). Acts as a tumor suppressor in many tumor types; induces growth arrest or apoptosis depending on the physiological circumstances and cell type. Involved in cell cycle regulation as a trans-activator that acts to negatively regulate cell division by controlling a set of genes required for this process. One of the activated genes is an inhibitor of cyclin-dependent kinases. Apoptosis induction seems to be mediated either by stimulation of BAX and FAS antigen expression, or by repression of Bcl-2 expression. In cooperation with mitochondrial PPIF is involved in activating oxidative stress-induced necrosis; the function is largely independent of transcription. Induces the transcription of long intergenic non-coding RNA p21 (lincRNA-p21) and lincRNA-Mkln1. LincRNA-p21 participates in TP53-dependent transcriptional repression leading to apoptosis and seem to have to effect on cell-cycle regulation. Implicated in Notch signaling cross-over. Prevents CDK7 kinase activity when associated to CAK complex in response to DNA damage, thus stopping cell cycle progression. Isoform 2 enhances the transactivation activity of isoform 1 from some but not all TP53-inducible promoters. Isoform 4 suppresses transactivation activity and impairs growth suppression mediated by isoform 1. Isoform 7 inhibits isoform 1-mediated apoptosis. Regulates the circadian clock by repressing CLOCK-ARNTL/BMAL1-mediated transcriptional activation of PER2 (PubMed:24051492).